Reactions and enzymes of one metabolic pathway
- nicotinate dehydrogenase (cytochrome) (EC 1.17.2.1): nicotinate + a ferricytochrome + H2O = 6-hydroxynicotinate + a ferrocytochrome + 2 H+
   note: natural substrates, generic, protein
   ids: MetaCyc NICOTINATE-DEHYDROGENASE-RXN; BRENDA BR49237
- 6-hydroxynicotinate 3-monooxygenase (EC 1.14.13.114): 6-hydroxynicotinate + NADH + H+ + O2 = 2,5-dihydroxypyridine + NAD+ + H2O + CO2
   note: natural substrates
   ids: KEGG R08764; MetaCyc RXN-7573; BRENDA BR49148
- 2,5-dihydroxypyridine 5,6-dioxygenase (EC 1.13.11.9): 2,5-dihydroxypyridine + O2 = N-formylmaleamic acid
   note: natural substrates
   ids: KEGG R09125; MetaCyc 1.13.11.9-RXN; SABIO-RK 15162; BRENDA BR37124
- N-formylmaleamate deformylase (EC 3.5.1.106): N-formylmaleamic acid + H2O = maleamate + formate
   note: natural substrates
   ids: KEGG R09126; MetaCyc RXN-11318; BRENDA BR49200
- maleamate amidohydrolase (EC 3.5.1.107): maleamate + H2O = maleate + NH3
   note: natural substrates
   ids: KEGG R03540; MetaCyc RXN-646; SABIO-RK 3324; BRENDA BR49201
- maleate isomerase (EC 5.2.1.1): Maleate = fumarate
   note: natural substrates
   ids: KEGG R01087; MetaCyc MALEATE-ISOMERASE-RXN; SABIO-RK 1349; BRENDA BR208
Gene names in square brackets are Swiss-Prot proteins with that EC number.

Pathway: nicotinate degradation I (MetaCyc pathway; reactions matched in BKMS-react)